cinchoninone epimerase
KEGG reaction R08560

Equation:
Cinchonidinone <=> Cinchoninone

Compounds:
- Cinchoninone (C16726, C19H20N2O)
- Cinchonidinone (C16846, C19H20N2O)

Substrate-product pairs:
- Cinchoninone / Cinchonidinone (RC02146)

Comment:
- enzyme not yet characterized
